# INHBB
Organism: Homo sapiens
Identifier: P09529
Protein name: Inhibin beta B chain

Regulation collected from pathway and interaction resources:
1. ACVR1B (Activin receptor type-1B) acts on INHBB [CellCall, HPRD, PhosphoPoint; PMID 11266516, 12032389, 15196700]
2. ACVR2A (Activin receptor type-2A) acts on INHBB [CellCall, HINT, HPRD, PhosphoPoint; PMID 28126904, 33961781, 11266516]
3. ACVR1 (Activin receptor type-1) acts on INHBB [CellCall, HPRD, PhosphoPoint; PMID 11266516]
4. ACVR1C (Activin receptor type-1C) acts on INHBB [CellCall, HPRD, PhosphoPoint; PMID 15196700]
5. ACVR2B (Activin receptor type-2B) acts on INHBB [CellCall, HPRD, PhosphoPoint; PMID 9202237]
6. Signalling regulators without a cited paper, each inhibits INHBB: FST [CellChatDB-cofactors, Wang]
7. CTNNB1 (Catenin beta-1) induces transcription of INHBB [TFactS; PMID 12782598]
8. Transcription factors without a cited paper, each induces transcription of INHBB: GATA1 [TFactS]
9. hsa-miR-34a targets the mRNA of INHBB [miRTarBase; PMID 24446339]
10. Binding partners, no direction known: INHBB [HINT, HPRD; PMID 11266516, 35643319]

Intercellular roles and location: extracellular, intracellular, ligand, ligand regulator, secreted